KRT10-AS1 (Homo sapiens): relations recorded in Comparative Toxicogenomics Database
Gene-to-gene relations here were derived automatically, often by joining two papers through a shared chemical. They need not mean that one gene acts on the other.

KRT10-AS1 is affected by 2-methylcholine [PMID 21179406]; CGP 52608 [PMID 28238834]; Lactic Acid [PMID 30851411]; N(alpha)-methyl-L-tryptophan [PMID 31054353]; T-2 toxin [PMID 31863870]; acrylamide [PMID 32763439]; aflatoxin B1 [PMID 27153756]; aristolochic acid A [PMID 33212167]; cadmium atom [PMID 24376830]; carbamazepine [PMID 25979313]; lead(0) [PMID 37386098]; methylarsonous acid [PMID 23487506]; sunitinib [PMID 31533062]; valproic acid [PMID 23179753, 25979313, 28001369]; vorinostat [PMID 27188386]; zoledronic acid [PMID 20977926].
KRT10-AS1 is in a complex with RORA.